Caption: The role of the SPRED protein family in the Ras/ERK signaling pathway. Stimulation of receptor tyrosine kinase by growth factors or cytokines leads to the activation of ERK1 and ERK2. ERK phosphorylates cytoplasmic and nuclear target proteins, which regulates target genes further downstream.
Paper: Progress in experimental research on SPRED protein family. Jian Gong, et al. J Int Med Res. 2020 Aug;48(8):0300060520929170. PMC7457668, Figure 2
Pathway figure: The SPRED protein family in the Ras/ERK signaling pathway
